Adipose Tissue Dendritic Cells: Critical Regulators of Obesity-Induced Inflammation and Insulin Resistance
Adipose Tissue Dendritic Cells: Critical Regulators of Obesity-Induced Inflammation and Insulin Resistance. Shindy Soedono, et al. Int J Mol Sci. 2021 Aug;22(16):8666. PMC8395475, F2

Potential regulatory mechanisms by adipose tissue dendritic cells (ATDCs) in the adipose tissue (AT) environment by interaction with T cells (1), AT macrophages (ATMs) (2), and non-immune cells (3). In obese AT, uptake of antigens or lipids such as free fatty acids and/or cholesterol by ATDCs induces activation of the mitogen-activated protein kinase (MAPK) pathway, leading to increased MHC-II expression and induced maturation. 1. Obese ATDCs lead the Th1 and Th17 subset proliferation that creates the pro-inflammatory environment. Released IFNγ is capable of inducing MHC-II expression in antigen-presenting cells, creating a loop to amplify Th1 and exacerbate AT inflammation. In obesity, ATDCs have a lower capability to induce Tregs proliferation, while interaction with the Th2 subset is unknown. Separately, ATMs can uptake antigens inside the AT and induce proliferation of local effector CD4+ T cells into Th1 and/or Th17 subsets. 2. ATDCs partly regulate monocyte-derived ATM recruitment into AT, yet their interaction remains elusive. 3. Obese ATDCs fail to preserve their tolerogenic function in steady state to prevent preadipocyte differentiation and hyperplasia. Excess nutrition induces adipocyte hyperplasia, which decreases Wnt ligand and healthy dietary lipid secretion and leads to decreased Wnt/β-catenin signaling in cDC1s and inactive PPARγ in cDC2s, triggering an inflammatory state.

Text mining of the figure suggests these Homo sapiens genes: CD4, MMP12, FN1, IL13, IL6, IFNG
